linalool
Homo sapiens, Comparative Toxicogenomics Database, MeSH C018584

Linalool results in increased expression of mRNA:
- AKT1, ATF2, BIRC2, BIRC3, CDKN1A, CDKN1B, CDKN1C, CDKN2B, CSN2, CTSD, EDN1, EGFR, FN1, GADD45A, HSF1, HSP90AA1, HSPA4, HSPB2, ID2, MDM2, MYC, NFKB1, WNT1, WSB1 (PMID 19922762)
- ACO1, ACO2, ACOX1, ACSL1, APOA1, CYP27A1, DHCR7, ECHS1, FABP1, INSIG2, LIPA, LPL, MDH2, PCK2, PGM1, PPARA, SLC27A4, SQLE, UCP2 (PMID 24752549)
- BAX, CASP3, CASP8, CASP9, CDH1, CDKN2A, CDKN2C, MMP9, PSMD9, TP53 (PMID 26703569)
- AKR1C2, CYP1A1, GCLC, TXN (PMID 20491607)
- GREB1, PGR (PMID 31393563)
- BAK1 (PMID 28567457)

Linalool results in increased expression of protein:
- ACOX1, ACSL1, LPL, PPARA, SLC27A4, UCP2 (PMID 24752549)
- GADD45A, JUN, TP53 (PMID 19922762)
- INSIG1 (PMID 21944868)
- NPY (PMID 22757684)

Linalool results in decreased expression of mRNA:
- APOC3, ELOVL3, MCEE (PMID 24752549)
- BCL2, BCL2L1, SIRT3 (PMID 28567457)
- HMGCR, SREBF2 (PMID 21944868)
- PHF1, RUVBL2 (PMID 27683099)

Linalool results in decreased expression of protein:
- APOC3 (PMID 24752549)
- HMGCR (PMID 24613879)
- SIRT3 (PMID 28567457)
- SREBF2 (PMID 21944868)

Linalool results in increased activity of protein:
- CASP3, CASP9 (PMID 28567457)
- ESR1 (PMID 31393563)

Linalool metabolite results in increased expression of protein:
- CD86, ICAM1 (PMID 29029310)

Linalool metabolite results in increased expression of mRNA:
- HMOX1, NQO1 (PMID 29029310)

Linalool metabolite results in increased phosphorylation of protein:
- MAPK1, MAPK3 (PMID 29029310)

Interactions in context:
- [beta-thujone co-treated with linalyl acetate co-treated with sabinene co-treated with linalool co-treated with Camphor co-treated with myrcene co-treated with Eucalyptol co-treated with caryophyllene co-treated with spathulenol] results in decreased expression of ACACA mRNA (PMID 38000518)
- [beta-thujone co-treated with linalyl acetate co-treated with sabinene co-treated with linalool co-treated with Camphor co-treated with myrcene co-treated with Eucalyptol co-treated with caryophyllene co-treated with spathulenol] results in increased expression of ACACB mRNA (PMID 38000518)
- [beta-thujone co-treated with linalyl acetate co-treated with sabinene co-treated with linalool co-treated with Camphor co-treated with myrcene co-treated with Eucalyptol co-treated with caryophyllene co-treated with spathulenol] results in decreased expression of ACLY mRNA (PMID 38000518)
- PPARA protein promotes the reaction [linalool results in increased expression of ACOX1 protein] (PMID 24752549)
- PPARA protein promotes the reaction [linalool results in increased expression of ACSL1 protein] (PMID 24752549)
- [beta-thujone co-treated with linalyl acetate co-treated with sabinene co-treated with linalool co-treated with Camphor co-treated with myrcene co-treated with Eucalyptol co-treated with caryophyllene co-treated with spathulenol] results in decreased expression of ACTA2 mRNA (PMID 38000518)
- [beta-thujone co-treated with linalyl acetate co-treated with sabinene co-treated with linalool co-treated with Camphor co-treated with myrcene co-treated with Eucalyptol co-treated with caryophyllene co-treated with spathulenol] results in increased expression of AHR mRNA (PMID 38000518)
- [beta-thujone co-treated with linalyl acetate co-treated with sabinene co-treated with linalool co-treated with Camphor co-treated with myrcene co-treated with Eucalyptol co-treated with caryophyllene co-treated with spathulenol] results in increased expression of AKT1 mRNA (PMID 38000518)
- linalool inhibits the reaction [Testosterone results in increased activity of AR protein] (PMID 31393563)
- [beta-thujone co-treated with linalyl acetate co-treated with sabinene co-treated with linalool co-treated with Camphor co-treated with myrcene co-treated with Eucalyptol co-treated with caryophyllene co-treated with spathulenol] results in decreased expression of CAT mRNA (PMID 38000518)
- [beta-thujone co-treated with linalyl acetate co-treated with sabinene co-treated with linalool co-treated with Camphor co-treated with myrcene co-treated with Eucalyptol co-treated with caryophyllene co-treated with spathulenol] results in decreased expression of COL1A1 mRNA (PMID 38000518)
- [beta-thujone co-treated with linalyl acetate co-treated with sabinene co-treated with linalool co-treated with Camphor co-treated with myrcene co-treated with Eucalyptol co-treated with caryophyllene co-treated with spathulenol] results in increased expression of CPT1A mRNA (PMID 38000518)
- [beta-thujone co-treated with linalyl acetate co-treated with sabinene co-treated with linalool co-treated with Camphor co-treated with myrcene co-treated with Eucalyptol co-treated with caryophyllene co-treated with spathulenol] results in increased expression of CPT2 mRNA (PMID 38000518)
- [beta-thujone co-treated with linalyl acetate co-treated with sabinene co-treated with linalool co-treated with Camphor co-treated with myrcene co-treated with Eucalyptol co-treated with caryophyllene co-treated with spathulenol] results in increased expression of CTGF mRNA (PMID 38000518)
- Fulvestrant inhibits the reaction [linalool results in increased expression of CTSD mRNA] (PMID 31393563)
- [beta-thujone co-treated with linalyl acetate co-treated with sabinene co-treated with linalool co-treated with Camphor co-treated with myrcene co-treated with Eucalyptol co-treated with caryophyllene co-treated with spathulenol] results in increased expression of CYP1A1 mRNA (PMID 38000518)
- linalool inhibits the reaction [Testosterone results in increased expression of CYP4F8 mRNA] (PMID 31393563)
- [beta-thujone co-treated with linalyl acetate co-treated with sabinene co-treated with linalool co-treated with Camphor co-treated with myrcene co-treated with Eucalyptol co-treated with caryophyllene co-treated with spathulenol] results in increased expression of DGAT1 mRNA (PMID 38000518)
- [beta-thujone co-treated with linalyl acetate co-treated with sabinene co-treated with linalool co-treated with Camphor co-treated with myrcene co-treated with Eucalyptol co-treated with caryophyllene co-treated with spathulenol] results in increased expression of FASN mRNA (PMID 38000518)
- [beta-thujone co-treated with linalyl acetate co-treated with sabinene co-treated with linalool co-treated with Camphor co-treated with myrcene co-treated with Eucalyptol co-treated with caryophyllene co-treated with spathulenol] results in increased expression of FOXO1 mRNA (PMID 38000518)
- [beta-thujone co-treated with linalyl acetate co-treated with sabinene co-treated with linalool co-treated with Camphor co-treated with myrcene co-treated with Eucalyptol co-treated with caryophyllene co-treated with spathulenol] results in increased expression of GPX1 mRNA (PMID 38000518)
- Fulvestrant inhibits the reaction [linalool results in increased expression of GREB1 mRNA] (PMID 31393563)
- [beta-thujone co-treated with linalyl acetate co-treated with sabinene co-treated with linalool co-treated with Camphor co-treated with myrcene co-treated with Eucalyptol co-treated with caryophyllene co-treated with spathulenol] results in increased expression of GSR mRNA (PMID 38000518)
- linalool inhibits the reaction [KAT2B protein binds to HMGCR promoter] (PMID 21944868)
- linalool inhibits the reaction [SREBF2 protein binds to HMGCR promoter] (PMID 21944868)
- linalool results in decreased expression of and results in increased ubiquitination of HMGCR protein (PMID 21944868)
- PPARA protein promotes the reaction [linalool results in increased expression of LPL protein] (PMID 24752549)
- [beta-thujone co-treated with linalyl acetate co-treated with sabinene co-treated with linalool co-treated with Camphor co-treated with myrcene co-treated with Eucalyptol co-treated with caryophyllene co-treated with spathulenol] results in increased expression of MLYCD mRNA (PMID 38000518)
- [beta-thujone co-treated with linalyl acetate co-treated with sabinene co-treated with linalool co-treated with Camphor co-treated with myrcene co-treated with Eucalyptol co-treated with caryophyllene co-treated with spathulenol] results in increased expression of NFE2L2 mRNA (PMID 38000518)
- linalool metabolite results in increased expression of and results in increased activity of NFE2L2 protein (PMID 29029310)
- [beta-thujone co-treated with linalyl acetate co-treated with sabinene co-treated with linalool co-treated with Camphor co-treated with myrcene co-treated with Eucalyptol co-treated with caryophyllene co-treated with spathulenol] results in increased expression of NFKB1 mRNA (PMID 38000518)
- Fulvestrant inhibits the reaction [linalool results in increased expression of PGR mRNA] (PMID 31393563)
- [beta-thujone co-treated with linalyl acetate co-treated with sabinene co-treated with linalool co-treated with Camphor co-treated with myrcene co-treated with Eucalyptol co-treated with caryophyllene co-treated with spathulenol] results in increased expression of PPARA mRNA (PMID 38000518)
- linalool binds to and results in increased activity of PPARA protein (PMID 24752549)
- PPARA protein promotes the reaction [linalool results in increased expression of SLC27A4 protein] (PMID 24752549)
- PPARA protein promotes the reaction [linalool results in increased expression of UCP2 protein] (PMID 24752549)
- PPARA protein results in increased susceptibility to linalool (PMID 24752549)
- [beta-thujone co-treated with linalyl acetate co-treated with sabinene co-treated with linalool co-treated with Camphor co-treated with myrcene co-treated with Eucalyptol co-treated with caryophyllene co-treated with spathulenol] results in increased expression of PTGS1 mRNA (PMID 38000518)
- linalool inhibits the reaction [Testosterone results in increased expression of SEC14L2 mRNA] (PMID 31393563)
- linalool inhibits the reaction [SOD2 protein binds to SIRT3 protein] (PMID 28567457)
- [beta-thujone co-treated with linalyl acetate co-treated with sabinene co-treated with linalool co-treated with Camphor co-treated with myrcene co-treated with Eucalyptol co-treated with caryophyllene co-treated with spathulenol] results in increased expression of SNAI1 mRNA (PMID 38000518)
- [beta-thujone co-treated with linalyl acetate co-treated with sabinene co-treated with linalool co-treated with Camphor co-treated with myrcene co-treated with Eucalyptol co-treated with caryophyllene co-treated with spathulenol] results in increased expression of SOD1 mRNA (PMID 38000518)
- linalool results in decreased activity of and results in increased acetylation of SOD2 protein (PMID 28567457)
- [beta-thujone co-treated with linalyl acetate co-treated with sabinene co-treated with linalool co-treated with Camphor co-treated with myrcene co-treated with Eucalyptol co-treated with caryophyllene co-treated with spathulenol] results in decreased expression of TGFB1 mRNA (PMID 38000518)
- TP53 results in increased susceptibility to linalool (PMID 19922762)
- linalool inhibits the reaction [Testosterone results in increased expression of UGT2B28 mRNA] (PMID 31393563)
- [beta-thujone co-treated with linalyl acetate co-treated with sabinene co-treated with linalool co-treated with Camphor co-treated with myrcene co-treated with Eucalyptol co-treated with caryophyllene co-treated with spathulenol] results in increased expression of ZEB1 mRNA (PMID 38000518)
- [beta-thujone co-treated with linalyl acetate co-treated with sabinene co-treated with linalool co-treated with Camphor co-treated with myrcene co-treated with Eucalyptol co-treated with caryophyllene co-treated with spathulenol] results in increased expression of ZEB2 mRNA (PMID 38000518)

Effects on cell and tissue processes:
- linalool results in increased apoptotic DNA fragmentation, in HeLa Cells (PMID 26703569)
- linalool results in increased apoptotic DNA fragmentation, in U937 Cells (PMID 26703569)
- linalool results in increased apoptotic process, in Brain, Astrocytes, Cell Line, Tumor (PMID 28567457)
- SIRT3 protein inhibits the reaction [linalool results in increased apoptotic process], in Brain, Astrocytes, Cell Line, Tumor (PMID 28567457)
- linalool results in increased cell death, in HeLa Cells (PMID 26703569)
- linalool results in increased cell death, in U937 Cells (PMID 26703569)
- linalool results in decreased cell growth, in Brain, Astrocytes, Cell Line, Tumor (PMID 28567457)
- SIRT3 protein inhibits the reaction [linalool results in decreased cell growth], in Brain, Astrocytes, Cell Line, Tumor (PMID 28567457)
- Eucalyptol promotes the reaction [linalool results in decreased cell population proliferation], in Hep G2 Cells (PMID 24613879)
- Eucalyptol promotes the reaction [linalool results in decreased cell population proliferation], in Lung, Epithelial Cells, Cell Line, Tumor (PMID 24613879)
- linalool promotes the reaction [Eucalyptol results in decreased cell population proliferation], in Hep G2 Cells (PMID 24613879)
- linalool promotes the reaction [Eucalyptol results in decreased cell population proliferation], in Lung, Epithelial Cells, Cell Line, Tumor (PMID 24613879)
- linalool promotes the reaction [Simvastatin results in decreased cell population proliferation], in Hep G2 Cells (PMID 24613879)
- linalool promotes the reaction [Simvastatin results in decreased cell population proliferation], in Lung, Epithelial Cells, Cell Line, Tumor (PMID 24613879)
- linalool results in decreased cell population proliferation, in Hep G2 Cells (PMID 24613879)
- linalool results in decreased cell population proliferation, in Lung, Epithelial Cells, Cell Line, Tumor (PMID 24613879)
- linalool results in decreased cell population proliferation, in U937 Cells (PMID 26703569)
- linalool results in decreased cell population proliferation, in HeLa Cells (PMID 26703569)
- Simvastatin promotes the reaction [linalool results in decreased cell population proliferation], in Hep G2 Cells (PMID 24613879)
- Simvastatin promotes the reaction [linalool results in decreased cell population proliferation], in Lung, Epithelial Cells, Cell Line, Tumor (PMID 24613879)
- linalool inhibits the reaction [Carbonyl Cyanide m-Chlorophenyl Hydrazone results in increased cellular respiration], in Brain, Astrocytes, Cell Line, Tumor, Mitochondria (PMID 28567457)
- SIRT3 protein inhibits the reaction [linalool inhibits the reaction [Carbonyl Cyanide m-Chlorophenyl Hydrazone results in increased cellular respiration]], in Brain, Astrocytes, Cell Line, Tumor, Mitochondria (PMID 28567457)
- Eucalyptol promotes the reaction [linalool results in decreased cholesterol biosynthetic process], in Hep G2 Cells (PMID 24613879)
- Eucalyptol promotes the reaction [linalool results in decreased cholesterol biosynthetic process], in Lung, Epithelial Cells, Cell Line, Tumor (PMID 24613879)
- linalool promotes the reaction [Eucalyptol results in decreased cholesterol biosynthetic process], in Hep G2 Cells (PMID 24613879)
- linalool promotes the reaction [Eucalyptol results in decreased cholesterol biosynthetic process], in Lung, Epithelial Cells, Cell Line, Tumor (PMID 24613879)
- linalool promotes the reaction [Simvastatin results in decreased cholesterol biosynthetic process], in Hep G2 Cells (PMID 24613879)
- linalool promotes the reaction [Simvastatin results in decreased cholesterol biosynthetic process], in Lung, Epithelial Cells, Cell Line, Tumor (PMID 24613879)
- linalool results in decreased cholesterol biosynthetic process, in Hep G2 Cells (PMID 24613879)
- linalool results in decreased cholesterol biosynthetic process, in Lung, Epithelial Cells, Cell Line, Tumor (PMID 24613879)
- Simvastatin promotes the reaction [linalool results in decreased cholesterol biosynthetic process], in Hep G2 Cells (PMID 24613879)
- Simvastatin promotes the reaction [linalool results in decreased cholesterol biosynthetic process], in Lung, Epithelial Cells, Cell Line, Tumor (PMID 24613879)
- [linalool co-treated with Eucalyptol] promotes the reaction [Eugenol results in increased hemoglobin biosynthetic process], in K562 Cells (PMID 29447985)
- linalool results in increased negative regulation of mitotic cell cycle, in HeLa Cells (PMID 26703569)
- linalool results in increased negative regulation of mitotic cell cycle, in U937 Cells (PMID 26703569)
- linalool results in increased negative regulation of sequestering of triglyceride, in Hep G2 Cells (PMID 24752549)
- [beta-thujone co-treated with linalyl acetate co-treated with sabinene co-treated with linalool co-treated with Camphor co-treated with myrcene co-treated with Eucalyptol co-treated with caryophyllene co-treated with spathulenol] results in increased positive regulation of actin filament depolymerization, in Liver, Hepatic Stellate Cells, Cell Line (PMID 38000518)
- linalool metabolite results in increased positive regulation of ERK1 and ERK2 cascade, in Monocytes, THP-1 Cells (PMID 29029310)
- linalool results in increased positive regulation of fatty acid oxidation, in Hep G2 Cells (PMID 24752549)
- [linalool results in increased positive regulation of fatty acid oxidation] which results in increased oxidation of Oleic Acid, in Hep G2 Cells (PMID 24752549)
- [linalool results in increased positive regulation of fatty acid oxidation] which results in increased oxidation of Palmitic Acid, in Hep G2 Cells (PMID 24752549)
- linalool metabolite results in increased positive regulation of p38MAPK cascade, in Monocytes, THP-1 Cells (PMID 29029310)
- [beta-thujone co-treated with linalyl acetate co-treated with sabinene co-treated with linalool co-treated with Camphor co-treated with myrcene co-treated with Eucalyptol co-treated with caryophyllene co-treated with spathulenol] results in increased positive regulation of reactive oxygen species biosynthetic process, in Liver, Hepatic Stellate Cells, Cell Line (PMID 38000518)
- linalool metabolite results in increased positive regulation of reactive oxygen species biosynthetic process, in Monocytes, THP-1 Cells (PMID 29029310)
- [beta-thujone co-treated with linalyl acetate co-treated with sabinene co-treated with linalool co-treated with Camphor co-treated with myrcene co-treated with Eucalyptol co-treated with caryophyllene co-treated with spathulenol] results in increased positive regulation of triglyceride biosynthetic process, in Liver, Hepatic Stellate Cells, Cell Line (PMID 38000518)
- linalool results in increased reactive oxygen species biosynthetic process, in Brain, Astrocytes, Cell Line, Tumor, Mitochondria (PMID 28567457)
- SIRT3 protein inhibits the reaction [linalool results in increased reactive oxygen species biosynthetic process], in Brain, Astrocytes, Cell Line, Tumor, Mitochondria (PMID 28567457)
- PPARA protein promotes the reaction [linalool results in increased triglyceride homeostasis], in Hep G2 Cells (PMID 24752549)
- PPARA protein promotes the reaction [[linalool results in increased triglyceride homeostasis] which results in decreased abundance of Triglycerides], in Hep G2 Cells (PMID 24752549)
